Pathway figure: P2RX7-MAPK1/2-SP1 axis inhibits MTOR independent HSPB1-mediated astroglial autophagy
Paper: P2RX7-MAPK1/2-SP1 axis inhibits MTOR independent HSPB1-mediated astroglial autophagy. Ji-Eun Kim, et al. Cell Death Dis. 2018 May;9(5):546. PMC5945848, F8
Text mining of the figure suggests these Homo sapiens genes: SP1, HSPB1, P2RX7, MAPK1, AKT1, PRKAA1, COMP, GSK3B, SH3GLB1, ULK1

Caption: After SE, P2RX7 activation inhibited HSPB1 transactivation via MAPK1/2-mediated SP1-T739 phosphorylation. However, P2rx7 deletion or its antagonists impaired this inhibitory signaling pathway, which led to sustained HSPB1 expression and ER stress. Subsequently, ER stress activated PRKAA1/ULK1-mediated astroglial autophagy. Sustained HSPB1 expression also exerted AKT1/GSK3B-mediated SH3GLB1 accumulation, which triggered astroglial autophagy. Thus, P2RX7 regulated ER stress and autophagy by the fine-tuning of HSPB1 expression in astrocytes
